# CELF2
Organism: Homo sapiens

Complexes listed under this subunit:
CELF2 x2 [PDB; PDB:4tlq, PDB:4ljm]